Organism: Pseudomonas aeruginosa PAO1
Location: Cytoplasmic
General function: regulation of transcription, DNA-templated, DNA-templated transcription, initiation, negative regulation of single-species biofilm formation
Specific function: DNA binding, sequence-specific DNA binding transcription factor activity, DNA-directed RNA polymerase activity

Protein: RNA polymerase sigma-54 factor (rpoN, PA4462); also called ntrA